Functional enrichment and gene network analysis
Transcriptome-wide analysis of differentially expressed chemokine receptors, SNPs, and SSRs in the age-related macular degeneration. Madhu Sudhana Saddala, et al. Hum Genomics. 2019;13:15. PMC6425613, F6

The functional enrichment and gene network analysis. a Subnetwork of chemokine signaling pathway genes. b Subnetwork complement and coagulation cascades pathway genes. c Subnetwork cytokine-cytokine receptor interactions pathway genes

Possible Homo sapiens genes, matched automatically to the figure's text: CCL13, CFP, CFD, CD59, C3, CFH, CCL19, CR1, C3AR1, C1QA, C1S, C1QB, ARAF, FN1, FRS2, SOCS2, FGF10, IL13RA2, CNTF, TEK, OSM, TNFRSF11B, IL7R, PELI3, EIF4G3, IL2RA, IL1R1, CD4, TNFRSF1A, HLA-DQA1, HLA-DQB1, IL33, IL18R1, HLA-DRA, HLA-DRB1, IRF8, PTAFR, IFI30, HLA-E, TRIM68, PRTN3, IFITM1, IFITM3, ADAR, CXCR6, C1R, FITM2
Possible Mus musculus genes, matched automatically to the figure's text: Cxcl10, Cfp, Cfd, C3, Cfh, Ccl19, C3ar1, C1qa, Ccl4, cir, Ccl2, C1qb, Araf, Fn1, Frs2, Socs2, Fgf10, Il13ra2, Cntf, Tek, Osm, Tnfrsf11b, Il7r, Peli3, Eif4g3, Il2ra, Il1r1, Cd4, Tnfrsf1a, Il33, Il18r1, Irf8, Ptafr, Ifi30, Trim68, Prtn3, Ifitm1, Ifitm3, Adar, Ppbp, Cxcl16, Cxcr6, Fitm2
